Pathway: 3-deoxy-D-manno-octulosonate biosynthesis
Organism: Shewanella halifaxensis (strain HAW-EB4)

Class: Carbohydrate biosynthesis

Sub-pathway: 3-deoxy-D-manno-octulosonate from D-ribulose 5-phosphate
Step 2 of 3: 2-dehydro-3-deoxyphosphooctonate aldolase, gene kdsA (Shal_3206), UniProt B0TR22, EC 2.5.1.55
  D-arabinose 5-phosphate + phosphoenolpyruvate + H2O = 3-deoxy-alpha-D-manno-2-octulosonate-8-phosphate + phosphate [RHEA:14053]
  Location: Cytoplasm
  Evidence for the pathway: by sequence model
